Pathway: polypeptide chain elongation
Organism: Protochlamydia amoebophila (strain UWE25)

Class: Protein biosynthesis

Member: Elongation factor P 1, gene efp1 (pc0769), UniProt Q6MD56
  Location: Cytoplasm
  Function: Involved in peptide bond synthesis. Stimulates efficient translation and peptide-bond synthesis on native or reconstituted 70S ribosomes in vitro. Probably functions indirectly by altering the affinity of the ribosome for aminoacyl-tRNA, thus increasing their reactivity as acceptors for peptidyl transferase (By similarity).
Member: Elongation factor P 2, gene efp2 (pc1529), UniProt Q6MAZ6
  Location: Cytoplasm
  Function: Involved in peptide bond synthesis. Stimulates efficient translation and peptide-bond synthesis on native or reconstituted 70S ribosomes in vitro. Probably functions indirectly by altering the affinity of the ribosome for aminoacyl-tRNA, thus increasing their reactivity as acceptors for peptidyl transferase (By similarity).
